MNXR141605: trans-cinnamate 4-monooxygenase

Reaction: 2-Methoxy-4-hydroxycinnamate + NADP(+) + H2O = H(+) + O2 + 3-(2-methoxyphenyl)-2-propenoic acid + NADPH
Mass and charge balanced.
Compounds:
- 2-Methoxy-4-hydroxycinnamate (MNXM165959; sabiorkM:28957), C10H10O4, charge 0, SMILES COC1=C(/C=C/C(=O)O)C=CC(O)=C1
- NADP(+) (MNXM5; chebi:58349), C21H25N7O17P3, charge -3, SMILES NC(=O)C1=CC=C[N+]([C@@H]2O[C@H](COP(=O)([O-])OP(=O)([O-])OC[C@H]3O[C@@H](N4C=NC5=C4N=CN=C5N)[C@H](OP(=O)([O-])[O-])[C@@H]3O)[C@@H](O)[C@H]2O)=C1
- H2O (WATER; mnx:WATER), H2O, charge 0, SMILES [H]O[H]
- H(+) (MNXM1; mnx:PROTON), H, charge 1, SMILES [H+]
- O2 (MNXM735438; chebi:15379), O2, charge 0, SMILES O=O
- 3-(2-methoxyphenyl)-2-propenoic acid (MNXM736969; chebi:93692), C10H10O3, charge 0, SMILES COC1=CC=CC=C1C=CC(=O)O
- NADPH (MNXM738702; chebi:57783), C21H26N7O17P3, charge -4, SMILES NC(=O)C1=CN([C@@H]2O[C@H](COP(=O)([O-])OP(=O)([O-])OC[C@H]3O[C@@H](N4C=NC5=C4N=CN=C5N)[C@H](OP(=O)([O-])[O-])[C@@H]3O)[C@@H](O)[C@H]2O)C=CC1
EC numbers: 1.14.14.91 (trans-cinnamate 4-monooxygenase)

The same reaction in each source database:
- SABIO-RK 13543: H+ + NADPH + O2 + 2-Methoxycinnamate = H2O + NADP+ + 2-Methoxy-4-hydroxycinnamate
